Pathway figure: Signaling pathways and effects of EGFR
Paper: Treatment of Unresectable and Metastatic Cutaneous Squamous Cell Carcinoma. Lee D. Cranmer, et al. Oncologist. 2010 Dec;15(12):1320-1328. PMC3227927, Figure 1
Possible Homo sapiens genes, matched automatically to the figure's text: TGFA, HBEGF, EGF, EGFR, PTEN

Caption: Signaling pathways and effects of EGFR. Upon binding to one of multiple ligands, EGFR dimerizes with another member of the EGFR family, leading to the activation of the TK domain, phosphorylation of critical tyrosine residues in the EGFR intracellular domain, and activation of downstream signaling pathways, including MAPK, JAK-STAT, PLC, and PI3K–Akt. Collectively, EGFR signaling may lead to increased cell proliferation, decreased apoptosis, increased angiogenesis, increased invasion, and increased metastasis. As depicted above, multiple opportunities exist to inhibit EGFR signaling; for example, monoclonal antibodies (e.g., cetuximab and panitumumab) interact with the extracellular domain of EGFR preventing ligand-induced activation of the receptor, and small-molecule inhibitors (e.g., gefitinib, erlotinib, and lapatinib) block activation of the TK domain preventing induction of EGFR signaling pathways. Specific EGFR mutations may lead to constitutive activation of EGFR regardless of ligand binding and/or resistance of EGFR to the effects of TK inhibitors. Independent of receptor status, EGFR downstream signaling may become aberrantly activated; for example, mutant Ras may lead to constitutive activation of the MAPK pathway or mutation/loss of PTEN may lead to loss of negative regulation of the PI3K–Akt pathway.Abbreviations: DAG, diacylglycerol; EGFR, epidermal growth factor receptor; IP3, inositol triphosphate; JAK, Janus kinase; MAPK, mitogen-activated protein kinase; MEK, MAPK/extracellular signal–related kinase kinase; PDK, 3-phosphoinositide-dependent protein kinase; PI3K, phosphoinositide 3-kinase; PIP2, phosphatidylinositol bisphosphate; PKC, protein kinase C; PLC, phospholipase C; PTEN, phosphatase and tensin homologue deleted on chromosome ten; STAT, signal transducer and activator of transcription; TGF, transforming growth factor; TK, tyrosine kinase.
